Organism: Arabidopsis thaliana

Receptors in cell-cell communication lists:
- AT3G14380: listed by PlantPhoneDB; from STRING
- PRK5 (Pollen receptor-like kinase 5): listed by PlantPhoneDB; from STRING; from BIOGRID

Ligand: GRI
Protein name: Protein GRIM REAPER